Curated chemical-gene interactions, Comparative Toxicogenomics Database
Organism: Rattus norvegicus

The compound results in increased expression of protein:
- Cyp1a1, Cyp1b1, Cyp3a2, Gsta1, Gstm1 (PMID 18823965)
- Atf4, Ero1a (PMID 37385402)
- Jun, Nfe2l2 (PMID 20237067)
- Abcc2 (PMID 11264000)
- Cyp1a2 (PMID 15906351)
- Gclc (PMID 22558124)
- Hmox1 (PMID 20600217)
- Nqo1 (PMID 19303893)

The compound results in increased expression of mRNA:
- Abcc2, Gsta1, Gsta2, Nqo1 (PMID 11264000)
- Gclc (PMID 21871945)
- Gstp1 (PMID 20237067)

The compound results in increased activity of protein:
- Cat, Gsr, Hmox1 (PMID 22664424)
- Jun, Nfe2l2 (PMID 20237067)
- Nqo1 (PMID 15906351)

The compound results in decreased expression of protein:
- Hmox1, Hsp90b1, Nfe2l2 (PMID 37385402)

The compound binds to protein:
- Ahr, Cyp1a1 (PMID 23566952)

The compound results in decreased expression of mRNA:
- Akt1 (PMID 37906532)
- Nr1i2 (PMID 21402137)

The compound analog affects the expression of mRNA:
- Cyp1a1 (PMID 22643862)

The compound results in decreased activity of protein:
- Cyp3a2 (PMID 22664424)

The compound analog results in increased expression of protein:
- Gstt1 (PMID 9855024)

The compound affects the localization of protein:
- Nfe2l2 (PMID 19071154)

The compound results in decreased phosphorylation of protein:
- Nfe2l2 (PMID 22558124)

The compound affects the expression of protein:
- Slc22a8 (PMID 24958931)

Interactions in context:
- [the compound co-treated with Aflatoxin B1] affects the expression of A1CF mRNA (PMID 25450479)
- [the compound co-treated with Aflatoxin B1] affects the expression of ABCB1A mRNA (PMID 25450479)
- the compound inhibits the reaction [Genistein results in increased expression of ABCB1A mRNA] (PMID 32185415)
- [the compound co-treated with Aflatoxin B1] affects the expression of ACLY mRNA (PMID 25450479)
- [the compound co-treated with Aflatoxin B1] affects the expression of ACOT1 mRNA (PMID 25450479)
- [the compound co-treated with Aflatoxin B1] affects the expression of ACOT2 mRNA (PMID 25450479)
- the compound analog inhibits the reaction [Benzo(a)pyrene binds to AHR protein] (PMID 22643862)
- [the compound analog inhibits the reaction [Benzo(a)pyrene binds to AHR protein]] promotes the reaction [the compound analog binds to AHR protein] (PMID 22643862)
- the compound inhibits the reaction [[sodium arsenite results in increased abundance of Arsenic] which results in decreased expression of AKT mRNA] (PMID 37906532)
- the compound inhibits the reaction [[sodium arsenite results in increased abundance of Arsenic] which results in decreased expression of AKT protein] (PMID 37906532)
- [the compound co-treated with Aflatoxin B1] affects the expression of CASK mRNA (PMID 25450479)
- NFE2L2 protein affects the reaction [[the compound co-treated with Diatrizoate Meglumine] results in increased activity of CASP3 protein] (PMID 31173751)
- [the compound co-treated with Diatrizoate Meglumine] results in increased activity of CASP3 protein (PMID 31173751)
- the compound inhibits the reaction [Carbon Monoxide results in increased expression of CASP3 mRNA] (PMID 37860845)
- the compound inhibits the reaction [Carbon Monoxide results in increased expression of CASP9 mRNA] (PMID 37860845)
- the compound inhibits the reaction [Carbon Monoxide results in increased expression of CASP9 protein] (PMID 37860845)
- the compound inhibits the reaction [Cisplatin results in decreased expression of CAT protein] (PMID 19913604)
- the compound inhibits the reaction [[sodium arsenite results in increased abundance of Arsenic] which results in decreased activity of CAT protein] (PMID 37906532)
- the compound inhibits the reaction [Paraquat results in decreased expression of CDH1 protein] (PMID 28624451)
- [the compound co-treated with Aflatoxin B1] affects the expression of CPT1A mRNA (PMID 25450479)
- [the compound co-treated with Aflatoxin B1] affects the expression of CRAT mRNA (PMID 25450479)
- CTH protein results in increased susceptibility to the compound (PMID 22005276)
- the compound analog inhibits the reaction [Benzo(a)pyrene results in increased expression of CYP1A1 mRNA] (PMID 22643862)
- the compound inhibits the reaction [Tetrachlorodibenzodioxin results in increased activity of CYP1A1 protein] (PMID 23566952)
- the compound results in decreased activity of [CYP1A2 protein co-treated with CYP1A1 protein] (PMID 22664424)
- the compound results in decreased expression of and results in decreased activity of CYP3A2 protein (PMID 15906351)
- [the compound co-treated with Aflatoxin B1] affects the expression of DEDD mRNA (PMID 25450479)
- [the compound co-treated with Aflatoxin B1] affects the expression of DLAT mRNA (PMID 25450479)
- [the compound co-treated with Aflatoxin B1] affects the expression of DLG1 mRNA (PMID 25450479)
- the compound inhibits the reaction [Carbon Monoxide results in increased expression of DNM1L protein] (PMID 37860845)
- the compound inhibits the reaction [Buthionine Sulfoximine results in decreased expression of DRD1 protein] (PMID 23876469)
- [the compound co-treated with Aflatoxin B1] affects the expression of ECH1 mRNA (PMID 25450479)
- [the compound co-treated with Aflatoxin B1] affects the expression of ELOVL6 mRNA (PMID 25450479)
- [the compound co-treated with Aflatoxin B1] affects the expression of ERF mRNA (PMID 25450479)
- [the compound co-treated with Aflatoxin B1] affects the expression of FASN mRNA (PMID 25450479)
- [the compound co-treated with Aflatoxin B1] affects the expression of FNDC3B mRNA (PMID 25450479)
- [the compound co-treated with Aflatoxin B1] affects the expression of FOXA3 mRNA (PMID 25450479)
- N-Methyl-3,4-methylenedioxyamphetamine inhibits the reaction [the compound results in increased expression of GCLC mRNA] (PMID 21871945)
- [the compound co-treated with Aflatoxin B1] affects the expression of GPT2 mRNA (PMID 25450479)
- 2-(4-morpholinyl)-8-phenyl-4H-1-benzopyran-4-one inhibits the reaction [the compound results in increased phosphorylation of and results in decreased activity of GSK3B protein] (PMID 29353218)
- the compound results in increased phosphorylation of and results in decreased activity of GSK3B protein (PMID 29353218)
- Hydrocortisone inhibits the reaction [the compound results in increased expression of GSTA2 mRNA] (PMID 22606287)
- N-Methyl-3,4-methylenedioxyamphetamine inhibits the reaction [the compound results in increased expression of GSTP1 mRNA] (PMID 21871945)
- the compound inhibits the reaction [N-Methyl-3,4-methylenedioxyamphetamine results in increased expression of GSTP1 mRNA] (PMID 21871945)
- the compound promotes the reaction [JUN protein binds to GSTP1 enhancer] (PMID 20237067)
- [the compound promotes the reaction [JUN protein binds to GSTP1 enhancer]] which results in increased expression of GSTP1 mRNA (PMID 20237067, 20237067)
- the compound promotes the reaction [NFE2L2 protein binds to GSTP1 enhancer] (PMID 20237067)
- [the compound promotes the reaction [NFE2L2 protein binds to GSTP1 enhancer]] which results in increased expression of GSTP1 mRNA (PMID 20237067, 20237067)
- the compound results in increased expression of and results in increased activity of GSTP1 protein (PMID 20237067)
- [the compound co-treated with Aflatoxin B1] affects the expression of HAMP mRNA (PMID 25450479)
- 2-(4-morpholinyl)-8-phenyl-4H-1-benzopyran-4-one inhibits the reaction [the compound results in increased expression of HMOX1 protein] (PMID 29353218)
- [Buthionine Sulfoximine co-treated with the compound] results in increased expression of HMOX1 protein (PMID 23876469)
- Nitroprusside inhibits the reaction [the compound results in increased expression of HMOX1 protein] (PMID 29353218)
- the compound inhibits the reaction [Streptozocin results in decreased expression of HMOX1 mRNA] (PMID 31173751)
- the compound inhibits the reaction [[IL1B protein co-treated with IFNG protein] inhibits the reaction [Glucose results in increased secretion of INS1 protein]] (PMID 19071154)
- the compound inhibits the reaction [[IL1B protein co-treated with IFNG protein] results in increased abundance of Dinoprostone] (PMID 19071154)
- the compound inhibits the reaction [[IL1B protein co-treated with IFNG protein] results in increased abundance of Nitrites] (PMID 19071154)
- the compound inhibits the reaction [[IL1B protein co-treated with IFNG protein] results in increased expression of NOS2 mRNA] (PMID 19071154)
- the compound inhibits the reaction [[IL1B protein co-treated with IFNG protein] results in increased expression of NOS2 protein] (PMID 19071154)
- the compound inhibits the reaction [[IL1B protein co-treated with IFNG protein] results in increased expression of PTGS2 mRNA] (PMID 19071154)
- the compound inhibits the reaction [[IL1B protein co-treated with IFNG protein] results in increased expression of PTGS2 protein] (PMID 19071154)
- NFE2L2 protein affects the reaction [the compound inhibits the reaction [Diatrizoate Meglumine results in increased expression of IL6 protein]] (PMID 31173751)
- the compound inhibits the reaction [Diatrizoate Meglumine results in increased expression of IL6 protein] (PMID 31173751)
- the compound promotes the reaction [NFE2L2 protein binds to KEAP1 protein] (PMID 22558124)
- [the compound co-treated with Aflatoxin B1] affects the expression of KLF9 mRNA (PMID 25450479)
- [the compound co-treated with Aflatoxin B1] affects the expression of KNG1 mRNA (PMID 25450479)
- [the compound co-treated with Aflatoxin B1] affects the expression of MDH1 mRNA (PMID 25450479)
- [the compound co-treated with Aflatoxin B1] affects the expression of ME3 mRNA (PMID 25450479)
- the compound affects the reaction [Carbon Monoxide results in decreased expression of MFN2 protein] (PMID 37860845)
- the compound inhibits the reaction [Carbon Monoxide results in decreased expression of MFN2 mRNA] (PMID 37860845)
- [the compound co-treated with Aflatoxin B1] affects the expression of MNAT1 mRNA (PMID 25450479)
- [the compound co-treated with Aflatoxin B1] affects the expression of MYBL2 mRNA (PMID 25450479)
- 2-(4-morpholinyl)-8-phenyl-4H-1-benzopyran-4-one inhibits the reaction [the compound results in increased expression of NFE2L2 protein] (PMID 29353218)
- benzyloxycarbonylleucyl-leucyl-leucine aldehyde promotes the reaction [the compound results in increased activity of NFE2L2 protein] (PMID 22606287)
- [Buthionine Sulfoximine co-treated with the compound] affects the expression of and affects the localization of NFE2L2 protein (PMID 23876469)
- Hydrocortisone inhibits the reaction [Hydrogen Peroxide promotes the reaction [the compound results in increased expression of NFE2L2 protein]] (PMID 22606287)
- Hydrocortisone inhibits the reaction [the compound results in increased activity of NFE2L2 protein] (PMID 22606287)
- Hydrocortisone inhibits the reaction [the compound results in increased expression of NFE2L2 protein] (PMID 22606287)
- Hydrogen Peroxide promotes the reaction [the compound results in increased activity of NFE2L2 protein] (PMID 22606287)
- Hydrogen Peroxide promotes the reaction [the compound results in increased expression of NFE2L2 protein] (PMID 22606287)
- Nitroprusside inhibits the reaction [the compound results in increased expression of NFE2L2 protein] (PMID 29353218)
- the compound inhibits the reaction [[sodium arsenite results in increased abundance of Arsenic] which results in decreased expression of NFE2L2 mRNA] (PMID 37906532)
- the compound inhibits the reaction [[sodium arsenite results in increased abundance of Arsenic] which results in decreased expression of NFE2L2 protein] (PMID 37906532)
- the compound inhibits the reaction [Streptozocin results in decreased expression of NFE2L2 mRNA] (PMID 31173751)
- the compound inhibits the reaction [Streptozocin results in decreased expression of NFE2L2 protein] (PMID 31173751)
- the compound results in increased expression of and results in decreased degradation of NFE2L2 protein (PMID 22558124)
- [the compound co-treated with Aflatoxin B1] affects the expression of NFIA mRNA (PMID 25450479)
- [the compound co-treated with Aflatoxin B1] affects the expression of NMNAT3 mRNA (PMID 25450479)
- 2-(4-morpholinyl)-8-phenyl-4H-1-benzopyran-4-one inhibits the reaction [the compound results in increased expression of NQO1 protein] (PMID 29353218)
- [Buthionine Sulfoximine co-treated with the compound] results in increased expression of NQO1 protein (PMID 23876469)
- Hydrocortisone inhibits the reaction [Hydrogen Peroxide promotes the reaction [the compound results in increased expression of NQO1 protein]] (PMID 22606287)
- Hydrocortisone inhibits the reaction [the compound results in increased expression of NQO1 mRNA] (PMID 22606287)
- Hydrocortisone inhibits the reaction [the compound results in increased expression of NQO1 protein] (PMID 22606287)
- Hydrogen Peroxide promotes the reaction [the compound results in increased expression of NQO1 mRNA] (PMID 22606287)
- Hydrogen Peroxide promotes the reaction [the compound results in increased expression of NQO1 protein] (PMID 22606287)
- Nitroprusside inhibits the reaction [the compound results in increased expression of NQO1 protein] (PMID 29353218)
- N-Methyl-3,4-methylenedioxyamphetamine inhibits the reaction [the compound results in decreased expression of NR1I2 mRNA] (PMID 21871945)
- the compound inhibits the reaction [N-Methyl-3,4-methylenedioxyamphetamine results in decreased expression of NR1I2 mRNA] (PMID 21871945)
- the compound inhibits the reaction [Pregnenolone Carbonitrile results in increased activity of NR1I2 protein] (PMID 21402137)
- [the compound co-treated with Aflatoxin B1] affects the expression of NR5A2 mRNA (PMID 25450479)
- [the compound co-treated with Aflatoxin B1] affects the expression of PCK1 mRNA (PMID 25450479)
- [the compound co-treated with Aflatoxin B1] affects the expression of PDHB mRNA (PMID 25450479)
- [the compound co-treated with Aflatoxin B1] affects the expression of PKLR mRNA (PMID 25450479)
- the compound inhibits the reaction [Carbon Monoxide results in decreased expression of PRKAA2 mRNA] (PMID 37860845)
- [the compound co-treated with Aflatoxin B1] affects the expression of PRKCI mRNA (PMID 25450479)
- [the compound co-treated with Aflatoxin B1] affects the expression of RSRC1 mRNA (PMID 25450479)
- the compound inhibits the reaction [Paraquat results in increased expression of SNAI1 protein] (PMID 28624451)
- [the compound co-treated with Aflatoxin B1] affects the expression of SREBF1 mRNA (PMID 25450479)
- [the compound co-treated with Aflatoxin B1] affects the expression of TFRC mRNA (PMID 25450479)
- [the compound co-treated with Aflatoxin B1] affects the expression of THRSP mRNA (PMID 25450479)
- [the compound co-treated with Aflatoxin B1] affects the expression of TNFRSF12A mRNA (PMID 25450479)
- the compound inhibits the reaction [[sodium arsenite results in increased abundance of Arsenic] which results in increased expression of TNNI3 protein] (PMID 37906532)
- [the compound co-treated with Aflatoxin B1] affects the expression of TRIP13 mRNA (PMID 25450479)
- the compound inhibits the reaction [Paraquat results in increased expression of VIM protein] (PMID 28624451)

Effects on cell and tissue processes:
- 2-(4-morpholinyl)-8-phenyl-4H-1-benzopyran-4-one inhibits the reaction [the compound results in increased activation of protein kinase B activity], in Myocytes, Cardiac, Cell Line (PMID 29353218)
- the compound results in increased activation of protein kinase B activity, in Myocytes, Cardiac, Cell Line (PMID 29353218)
- the compound inhibits the reaction [[sodium arsenite results in increased abundance of Arsenic] which results in increased apoptotic process], in Heart (PMID 37906532)
- the compound results in decreased cell redox homeostasis, in Myoblasts, Cardiac, Myocytes, Cardiac (PMID 37385402)
- NFE2L2 protein affects the reaction [the compound inhibits the reaction [Diatrizoate Meglumine results in decreased cellular metabolic process]], in Kidney, Cell Line (PMID 31173751)
- the compound inhibits the reaction [Diatrizoate Meglumine results in decreased cellular metabolic process], in Kidney, Cell Line (PMID 31173751)
- the compound inhibits the reaction [Aldosterone results in increased cellular response to DNA damage stimulus], in Kidney Cortex (PMID 24512358)
- the compound inhibits the reaction [Aldosterone results in increased cellular response to DNA damage stimulus], in Kidney Medulla (PMID 24512358)
- the compound inhibits the reaction [Streptozocin results in increased cellular response to DNA damage stimulus], in Kidney (PMID 31173751)
- the compound affects cholesterol metabolic process, in Heart (PMID 37906532)
- [the compound affects cholesterol metabolic process] which results in increased abundance of Cholesterol, in Heart (PMID 37906532)
- [the compound affects cholesterol metabolic process] which results in increased abundance of Cholesterol, HDL, in Heart (PMID 37906532)
- the compound inhibits the reaction [[[sodium arsenite results in increased abundance of Arsenic] which affects cholesterol metabolic process] which results in decreased abundance of Cholesterol, HDL], in Heart (PMID 37906532)
- the compound inhibits the reaction [[[sodium arsenite results in increased abundance of Arsenic] which affects cholesterol metabolic process] which results in increased abundance of Cholesterol], in Heart (PMID 37906532)
- the compound inhibits the reaction [[[sodium arsenite results in increased abundance of Arsenic] which affects cholesterol metabolic process] which results in increased abundance of Cholesterol, LDL], in Heart (PMID 37906532)
- the compound results in increased ERMES complex, in Myoblasts, Cardiac, Myocytes, Cardiac (PMID 37385402)
- the compound inhibits the reaction [erastin results in increased ferroptosis], in PC12 Cells (PMID 32937103)
- the compound affects glutathione metabolic process, in Heart (PMID 37906532)
- [the compound affects glutathione metabolic process] which results in increased abundance of Glutathione, in Heart (PMID 37906532)
- the compound inhibits the reaction [[[sodium arsenite results in increased abundance of Arsenic] which affects glutathione metabolic process] which results in decreased abundance of Glutathione], in Heart (PMID 37906532)
- the compound inhibits the reaction [[sodium arsenite results in increased abundance of Arsenic] which results in decreased glutathione peroxidase activity], in Heart (PMID 37906532)
- the compound results in increased glutathione peroxidase activity, in Heart (PMID 37906532)
- the compound results in increased glutathione transferase activity, in Liver (PMID 25450479)
- [the compound results in increased glutathione transferase activity] inhibits the reaction [Aflatoxin B1 results in increased abundance of aflatoxin-B1-N7-guanine], in Liver (PMID 25450479)
- the compound inhibits the reaction [[sodium arsenite results in increased abundance of Arsenic] which results in increased inflammatory response], in Heart (PMID 37906532)
- the compound inhibits the reaction [Carbon Monoxide results in decreased learning] (PMID 37860845)
- the compound inhibits the reaction [Carbon Monoxide results in increased leukocyte migration involved in inflammatory response], in Brain (PMID 37860845)
- the compound inhibits the reaction [Streptozocin results in increased lipid catabolic process], in Kidney (PMID 31173751)
- the compound inhibits the reaction [[[sodium arsenite results in increased abundance of Arsenic] which results in increased lipid oxidation] which results in increased abundance of 4-hydroxy-2-nonenal], in Heart (PMID 37906532)
- the compound inhibits the reaction [[[sodium arsenite results in increased abundance of Arsenic] which results in increased lipid oxidation] which results in increased abundance of Malondialdehyde], in Heart (PMID 37906532)
- the compound results in decreased lipid oxidation, in Heart (PMID 37906532)
- [the compound results in decreased lipid oxidation] which results in decreased abundance of Malondialdehyde, in Heart (PMID 37906532)
- the compound inhibits the reaction [Carbon Monoxide results in decreased mitochondrion organization], in Brain, Neurons, Mitochondria (PMID 37860845)
- the compound inhibits the reaction [[sodium arsenite results in increased abundance of Arsenic] which results in decreased NADH dehydrogenase (ubiquinone) activity], in Heart (PMID 37906532)
- the compound inhibits the reaction [[sodium arsenite results in increased abundance of Arsenic] which results in increased necrotic cell death], in Heart (PMID 37906532)
- 2-(4-morpholinyl)-8-phenyl-4H-1-benzopyran-4-one inhibits the reaction [the compound results in increased negative regulation of protein localization to nucleus], in Myocytes, Cardiac, Cell Line (PMID 29353218)
- 2-(4-morpholinyl)-8-phenyl-4H-1-benzopyran-4-one inhibits the reaction [[the compound results in increased negative regulation of protein localization to nucleus] which affects the localization of FYN protein], in Myocytes, Cardiac, Cell Line (PMID 29353218)
- Nitroprusside inhibits the reaction [the compound results in increased negative regulation of protein localization to nucleus], in Myocytes, Cardiac, Cell Line (PMID 29353218)
- Nitroprusside inhibits the reaction [[the compound results in increased negative regulation of protein localization to nucleus] which affects the localization of FYN protein], in Myocytes, Cardiac, Cell Line (PMID 29353218)
- the compound results in increased negative regulation of protein localization to nucleus, in Myocytes, Cardiac, Cell Line (PMID 29353218)
- [the compound results in increased negative regulation of protein localization to nucleus] which affects the localization of FYN protein, in Myocytes, Cardiac, Cell Line (PMID 29353218)
- the compound inhibits the reaction [Carbon Monoxide results in increased neuron apoptotic process], in Brain, Neurons (PMID 37860845)
- the compound affects phospholipid metabolic process, in Heart (PMID 37906532)
- [the compound affects phospholipid metabolic process] which results in increased abundance of Phospholipids, in Heart (PMID 37906532)
- the compound inhibits the reaction [[[sodium arsenite results in increased abundance of Arsenic] which results in increased phospholipid metabolic process] which results in increased abundance of Phospholipids], in Heart (PMID 37906532)
- the compound inhibits the reaction [Paraquat results in increased positive regulation of epithelial to mesenchymal transition], in Lung (PMID 28624451)
- the compound results in increased positive regulation of response to endoplasmic reticulum stress, in Myoblasts, Cardiac, Myocytes, Cardiac (PMID 37385402)
- the compound results in increased positive regulation of transcription from RNA polymerase II promoter in response to oxidative stress, in PC12 Cells (PMID 24437944)
- the compound inhibits the reaction [Buthionine Sulfoximine affects regulation of blood pressure], in Aorta, Abdominal (PMID 23876469)
- the compound inhibits the reaction [[Buthionine Sulfoximine results in increased response to oxidative stress] which results in increased abundance of 8-epi-prostaglandin F2alpha], in Urine (PMID 23876469)
- the compound inhibits the reaction [[Buthionine Sulfoximine results in increased response to oxidative stress] which results in increased abundance of Malondialdehyde], in Kidney (PMID 23876469)
- the compound inhibits the reaction [Carbon Monoxide results in decreased rough endoplasmic reticulum], in Brain, Neurons, Nissl Bodies (PMID 37860845)
- the compound inhibits the reaction [[sodium arsenite results in increased abundance of Arsenic] which results in decreased succinate dehydrogenase (ubiquinone) activity], in Heart (PMID 37906532)
- the compound inhibits the reaction [[sodium arsenite results in increased abundance of Arsenic] which results in decreased superoxide dismutase activity], in Heart (PMID 37906532)
- the compound results in increased superoxide dismutase activity, in Heart (PMID 37906532)
- the compound inhibits the reaction [[[sodium arsenite results in increased abundance of Arsenic] which affects triglyceride metabolic process] which results in increased abundance of Triglycerides], in Heart (PMID 37906532)
- the compound inhibits the reaction [[sodium arsenite results in increased abundance of Arsenic] which results in increased ubiquinol-cytochrome-c reductase activity], in Heart (PMID 37906532)

Compound: sulforaphane (MeSH C016766)
